Type: protein
Organism: Homo sapiens

Curated causal relations that act on it:
APC-c (complex: CDC27, CDC16, CDC26, ANAPC13, ANAPC1, ANAPC11, CDC23, ANAPC7, ANAPC5, ANAPC4, ANAPC2, ANAPC10) destabilizes [this protein] by ubiquitination.
  Evidence (PMID 24510915; in vitro): Biochemical studies on the kinesins confirmed KIFC1, [this protein], KIF2C, and KIF4A as APC/C substrates. Furthermore, we showed that the APC/CCDH1-dependent degradation of KIFC1 regulates the bipolar spindle formation and proper cell division. Our in vitro degradation assays showed a time-dependent degradation for four of the five potential substrates tested: [this protein], KIF2C, KIFC1 and KIF4A were readily degraded in vitro, however remained stable in the presence of either APC/C inhibitor (Fig(Fig4A4A and Supplementary Fig S3A).

Regulated entity: KIF18A
Identifier: Q8NI77
Protein name: Kinesin-like protein KIF18A